Drug: Benidipine hydrochloride (JP19)
KEGG drug D02045
Also called: KW 3049; Coniel (TN)

Properties
  Formula: C28H31N3O6. HCl
  Exact mass: 541.1980
  Mol weight: 542.02

Efficacy
  Antihypertensive, Vasodilator, Calcium channel blocker

Targets
  CACNA1-L

Pathways of the targets
  Calcium signaling pathway (hsa04020)
  Cardiac muscle contraction (hsa04260)
  Adrenergic signaling in cardiomyocytes (hsa04261)
  Vascular smooth muscle contraction (hsa04270)

Metabolism
  Enzyme: CYP3A4

Class
  Cardiovascular agent
  DG01575  Calcium channel blocker
  DG01496  Calcium channel L type blocker
  DG03231  Antihypertensive
  DG01928  Dihydropyridine calcium channel blocker
  Metabolizing enzyme substrate
  DG01633  CYP3A/CYP3A4 substrate
  DG02913  CYP3A4 substrate

Classification
  Anatomical Therapeutic Chemical (ATC) classification > C CARDIOVASCULAR SYSTEM > C08 CALCIUM CHANNEL BLOCKERS > C08C SELECTIVE CALCIUM CHANNEL BLOCKERS WITH MAINLY VASCULAR EFFECTS > C08CA Dihydropyridine derivatives > C08CA15 Benidipine
  Therapeutic category of drugs in Japan > 2  Agents affecting individual organs > 21  Cardiovascular agents > 217  Vasodilators > 2179  Others
  Drug groups > Cardiovascular agent > DG01575  Calcium channel blocker > DG01496  Calcium channel L type blocker > DG00327  Benidipine
  Drug groups > Cardiovascular agent > DG03231  Antihypertensive > DG01928  Dihydropyridine calcium channel blocker > DG00327  Benidipine
  Drug groups > Metabolizing enzyme substrate > DG01633  CYP3A/CYP3A4 substrate > DG02913  CYP3A4 substrate > DG00327  Benidipine
  Target-based classification of drugs > Ion channels > Voltage-gated ion channels > Calcium channels > CACNA1-L
  Drugs listed in the Japanese Pharmacopoeia > Chemicals
  Drug metabolizing enzymes and transporters [br08309.html] > Drug metabolizing enzymes

Comment
  Dihydropyridine derivative
  Therapeutic category: 2179
  ATC code: C08CA15
  Chemical structure group: DG00327
  Product (DG00327): D02045<JP>

Cross-references
  CAS: 91599-74-5
  PubChem: 7849107
  LigandBox: D02045
  J-GLOBAL: J313.661B
